2-(2-(4-(4-nitrobenzyloxy)phenyl)ethyl)isothiourea methanesulfonate
Danio rerio, Comparative Toxicogenomics Database, MeSH C101670

Effects on cell and tissue processes:
- 2-(2-(4-(4-nitrobenzyloxy)phenyl)ethyl)isothiourea methanesulfonate affects calcium ion import, in Testis (PMID 33722738)
- [2-(2-(4-(4-nitrobenzyloxy)phenyl)ethyl)isothiourea methanesulfonate affects calcium ion import] which results in increased import of Calcium, in Testis (PMID 33722738)
- 2-(2-(4-(4-nitrobenzyloxy)phenyl)ethyl)isothiourea methanesulfonate inhibits the reaction [[betulin affects calcium ion import] which results in decreased import of Calcium], in Testis (PMID 33722738)
- 2-(2-(4-(4-nitrobenzyloxy)phenyl)ethyl)isothiourea methanesulfonate inhibits the reaction [[Water Pollutants, Chemical affects calcium ion import] which results in decreased import of Calcium], in Testis (PMID 33722738)
